Ligand: FGF8
Organism: Homo sapiens
Protein name: Fibroblast growth factor 8

Receptors in cell-cell communication lists:
FGFR3 (Fibroblast growth factor receptor 3): listed by Baccin 2019 (via LIANA), CellCall (via LIANA), CellChatDB (via LIANA), CellChatDB v2, CellPhoneDB v5, CellTalkDB, Cellinker (via LIANA), ConnectomeDB2025, EMBRACE (via LIANA), ICELLNET v2, LIANA consensus, LRdb, NicheNet v1, NicheNet v2, OmniPath ligrecextra, Pavlicev 2017, Qiao 2014, Ramilowski 2015, connectomeDB2020, iTALK; FGF signalling; secreted signaling; Signaling by Fibroblast growth factor; ligand-receptor; Growth factor: FGF family; secreted ligand; literature supported; growth factor; PMID 4393358, 27458533, 25772309, 16597617, 8663044, 11486033, 10574949, 22244757
FGFR2 (Fibroblast growth factor receptor 2): listed by Baccin 2019 (via LIANA), CellCall (via LIANA), CellChatDB (via LIANA), CellChatDB v2, CellTalkDB, Cellinker (via LIANA), ConnectomeDB2025, EMBRACE (via LIANA), ICELLNET v2, LIANA consensus, LRdb, NicheNet v1, NicheNet v2, OmniPath ligrecextra, Pavlicev 2017, Qiao 2014, Ramilowski 2015, connectomeDB2020, iTALK; FGF signalling; secreted signaling; Growth factor: FGF family; secreted ligand; literature supported; stimulation; growth factor; PMID 4393358, 25772309, 16597617, 8663044, 10751172, 16384934, 23331499
FGFR4 (Fibroblast growth factor receptor 4): listed by Baccin 2019 (via LIANA), CellCall (via LIANA), CellChatDB (via LIANA), CellChatDB v2, CellTalkDB, Cellinker (via LIANA), ConnectomeDB2025, EMBRACE (via LIANA), ICELLNET v2, LIANA consensus, LRdb, NicheNet v1, NicheNet v2, OmniPath ligrecextra, Pavlicev 2017, Qiao 2014, Ramilowski 2015, connectomeDB2020, iTALK; FGF signalling; secreted signaling; Growth factor: FGF family; secreted ligand; literature supported; growth factor; PMID 4393358, 25772309, 16597617, 11486033, 10736564, 8663044
FGFR1 (Fibroblast growth factor receptor 1): listed by Baccin 2019 (via LIANA), CellCall (via LIANA), CellChatDB (via LIANA), CellChatDB v2, CellPhoneDB (via LIANA), CellTalkDB, Cellinker (via LIANA), ConnectomeDB2025, EMBRACE (via LIANA), ICELLNET v2, LIANA consensus, LRdb, NicheNet v1, NicheNet v2, OmniPath ligrecextra, Ramilowski 2015, connectomeDB2020, iTALK; FGF signalling; secreted signaling; Growth factor: FGF family; secreted ligand; literature supported; growth factor; PMID 4393358, 25772309, 16597617, 8290257, 10574949, 22244757
FGFRL1 (Fibroblast growth factor receptor-like 1): listed by CellTalkDB, ConnectomeDB2025, ICELLNET v2, LIANA consensus, NicheNet v1, NicheNet v2, connectomeDB2020; Growth factor: FGF family; secreted ligand; predicted; PMID 19920134, 23112089
AR (Androgen receptor): listed by NicheNet v1; predicted
PIK3CB (Phosphatidylinositol 4,5-bisphosphate 3-kinase catalytic subunit beta isoform): listed by NicheNet v1; predicted